Pathway figure: Phosphoinositide signaling cycle, showing the generation of second messengers and the resynthesis of phosphatidylinositide substrates
Paper: Pharmacology of Signaling Induced by Dopamine D1-Like Receptor Activation. Ashiwel S. Undieh. Pharmacol Ther. ;128(1):37-60. PMC2939266, F2

Caption: Phosphoinositide signaling cycle, showing the generation of second messengers and the resynthesis of phosphatidylinositide substrates. Synthesized in the endoplasmic reticulum (ER), phosphatidylinositol (PI) is transported by PI transport protein (PITP) to the cell membrane where it is phosphorylated to phosphatidylinositol-4-phosphate (PIP) and PI(4,5)P2 (phosphatidylinositol-4,5-bisphosphate) by respective kinases (PI4K and PI5K). A further phosphorylation of PI(4,5)P2 by PI-3-kinase yields PIP3 (phosphatidylinositol-3,4,5- trisphosphate) which functions to initiate downstream signaling via the Akt/PKB (protein kinase B) pathway. Phospholipase C (PLC)-mediated hydrolysis of PI(4,5)P2 generates the second messengers diacylglycerol (DG) and inositol trisphosphate (IP3). IP3 mobilizes calcium from the ER, resulting in activation of calcium-dependent calmodulin and downstream kinases (Ca/CamKs). DG activates protein kinase C (PKC) to initiate PKC-dependent downstream cascades, or DG could be converted to 2-arachidonoylglycerol (2AG), an endogenous ligand that initiates signaling via the CB1 endocannabinoid receptors. Sequential dephosphorylation of IP3 by respective phosphatases produces inositol bisphosphate (IP2), inositol monophosphate (IP1) and ultimately myo-inositol (inositol). DG not participating in immediate signaling is phosphorylated by DG kinase to produce phosphatidic acid (PA) which is then transported from the plasma membrane by unknown transport proteins to the ER. Here, the PA encounters cytidine triphosphate (CTP) formed by various nucleotide kinases from cytidine (or uridine) and, catalyzed by cytidine diphosphate diacylglycerol (CDPDG) synthase (CDS), PA and CTP react to yield CDP-DG. PI synthase (PIS) then catalyzes CDPDG reaction with myo-inositol to regenerate PI, thus completing the cycle. The PI cycle is by far the most prolific signaling system, generating at least four downstream cascades mediated via Ca/CalmKs, PKC, 2AG, and PKB. And in all, the rate-limiting step is the synthesis of CDPDG from CTP and PA.
